Fenestrel (USAN)
KEGG drug D04146

Properties
  Formula: C16H20O2
  Exact mass: 244.1463
  Mol weight: 244.33

Efficacy
  Contraceptive

Comment
  non-steroidal estrogen

Cross-references
  CAS: 7698-97-7
  PubChem: 47206093
  ChEBI: 177577
  LigandBox: D04146
  NIKKAJI: J8.962A
